Receptor: PCDHGA3
Organism: Homo sapiens
Protein name: Protocadherin gamma-A3

Ligands in cell-cell communication lists:
- PCDHGA3 (Protocadherin gamma-A3): listed by CellChatDB v2, ConnectomeDB2025; PCDH signalling; cell-cell contact; inferred from the human pair; PMID 35253643, 32694982, 20679223, 25171406, 27068704
- PCDHA10 (Protocadherin alpha-10): listed by NicheNet v2
- PCDHA2 (Protocadherin alpha-2): listed by NicheNet v2